Organism: Homo sapiens
Category: Metabolite Pathway / Metabolic

## Description
Ganciclovir is a drug that is not metabolized by the human body as determined by current research and biotransformer analysis. Ganciclovir passes through the liver and is then excreted from the body mainly through the kidney.

## Proteins
Solute carrier organic anion transporter family member 1B1 (SLCO1B1, Q9Y6L6)

## Compounds and other labels in the diagram
Ganciclovir; Liver

## References
PMID 29126136, PMID 10358072, PMID 10601278, PMID 10644574

Pathway: Ganciclovir Drug Metabolism (SMP0130770)